algB regulon
Pseudomonas aeruginosa PAO1, Abasy Atlas

Regulator gene: PA5483, two-component response regulator AlgB

Activated targets (1):
- algD (PA3540), GDP-mannose 6-dehydrogenase AlgD: strong evidence
